Reaction: H2O + p-Nitrophenyl octanoate <-> Octanoate + p-Nitrophenol (SABIO-RK)
MetaNetX Reaction: MNXR129821

Alicyclobacillus acidocaldarius: carboxylesterase (EC 3.1.1.1). Source: Residues at the active site of the esterase 2 from Alicyclobacillus acidocaldarius involved in substrate specificity and catalytic activity at high temperature (PMID 11447219).
  - p-Nitrophenyl octanoate + H2O => p-Nitrophenol + Octanoate
  - p-Nitrophenyl octanoate + H2O => Octanoate + p-Nitrophenol
  - p-Nitrophenyl octanoate + H2O => p-Nitrophenol + Octanoate; rate law Michaelis-Menten; recombinant; pH 7.1, 70 °C; kcat 1960 s^-1, Km(p-Nitrophenyl octanoate) 2.8e-05 M, kcat/Km(p-Nitrophenyl octanoate) 6.9e+07 M^-1 s^-1
Bacillus subtilis: Carboxylic ester hydrolases (EC 3.1.1).
  - p-Nitrophenyl octanoate + H2O => Octanoate + p-Nitrophenol
Bacillus subtilis: carboxylesterase (EC 3.1.1.1). Source: A novel esterase from Bacillus subtilis (RRL 1789): purification and characterization of the enzyme (PMID 16269247).
  - H2O + p-Nitrophenyl octanoate => Octanoate + p-Nitrophenol; rate law Michaelis-Menten; pH 7.5, 37 °C; concentration(p-Nitrophenyl octanoate) 0 to 0.02 M, Km(p-Nitrophenyl octanoate) 1.7e-05 M
Escherichia coli: Carboxylic ester hydrolases (EC 3.1.1), aes (P23872). Source: An esterase from Escherichia coli with a sequence similarity to hormone-sensitive lipase (PMID 9576853).
  - p-Nitrophenyl octanoate + H2O => Octanoate + p-Nitrophenol; rate law Michaelis-Menten; recombinant; pH 7.1, 25 °C; Km(p-Nitrophenyl octanoate) 0.00016 M, kcat/Km(p-Nitrophenyl octanoate) 1200 M^-1 s^-1, kcat 0.21 s^-1
Ideonella sakaiensis: Carboxylic ester hydrolases (EC 3.1.1), ISF6_4831 (A0A0K8P6T7). Source: Structural and functional characterization of polyethylene terephthalate hydrolase from Ideonella sakaiensis (PMID 30502092).
  - p-Nitrophenyl octanoate + H2O => p-Nitrophenol + Octanoate; recombinant; pH 8, 30 °C; Km(p-Nitrophenyl octanoate) 4.81e-05 M, concentration(unknown compound) 7e-06 M, kcat 519.2 s^-1, kcat/Km(p-Nitrophenyl octanoate) 1.079e+07 M^-1 s^-1, concentration(p-Nitrophenyl octanoate) 5e-05 to 0.0005 M
Lactobacillus casei: arylesterase (EC 3.1.1.2), Q7WZT5. Source: Nucleotide sequencing, purification, and biochemical properties of an arylesterase from Lactobacillus casei LILA (PMID 12939078).
  - p-Nitrophenyl octanoate + H2O => Octanoate + p-Nitrophenol; recombinant; pH 7.5, 35 °C; Vmax 0.00014 mol s^-1 g^-1, Vmax/Km(p-Nitrophenyl octanoate) 0.6167 l g^-1 s^-1, Km(p-Nitrophenyl octanoate) 0.00023 M, concentration(unknown compound) 6.4e-05 to 0.003 mg/ml, concentration(p-Nitrophenyl octanoate) 3.9e-06 to 0.004 M
Lactobacillus helveticus: arylesterase (EC 3.1.1.2), estA (Q9LAH7). Source: Nucleotide sequencing, purification, and biochemical properties of an arylesterase from Lactobacillus casei LILA (PMID 12939078).
  - p-Nitrophenyl octanoate + H2O => Octanoate + p-Nitrophenol; recombinant; pH 7.5, 30 °C; Vmax/Km(p-Nitrophenyl octanoate) 0.9167 l g^-1 s^-1, concentration(unknown compound) 6.4e-05 to 0.003 mg/ml, concentration(p-Nitrophenyl octanoate) 3.9e-06 to 0.004 M, Km(p-Nitrophenyl octanoate) 0.00012 M, Vmax 0.0001083 mol s^-1 g^-1
Lactococcus lactis subsp. cremoris: carboxylesterase (EC 3.1.1.1), estA (A2RMI9). Source: Intracellular esterase from Lactobacillus casei LILA: nucleotide sequencing, purification, and characterization (PMID 12741535).
  - p-Nitrophenyl octanoate + H2O => p-Nitrophenol + Octanoate; recombinant; pH 7.5, 30 °C; Vmax 0.0003667 mol s^-1 g^-1, Km(p-Nitrophenyl octanoate) 7.2e-05 M, concentration(p-Nitrophenyl octanoate) 3.9e-06 to 0.004 M, Vmax/Km(p-Nitrophenyl octanoate) 5.167 l g^-1 s^-1, concentration(unknown compound) 0.00017 to 0.0022 mg/ml
Pseudomonas chlororaphis: Carboxylic ester hydrolases (EC 3.1.1), pueB (Q9R9H2).
  - p-Nitrophenyl octanoate + H2O => Octanoate + p-Nitrophenol
Thermobifida alba: cutinase (EC 3.1.1.74), est2 (F7IX06). Source: Biochemical and genetic analysis of a cutinase-type polyesterase from a thermophilic Thermobifida alba AHK119 (PMID 22183084).
  - p-Nitrophenyl octanoate + H2O => p-Nitrophenol + Octanoate; recombinant; pH 6, 37 °C; Km(p-Nitrophenyl octanoate) 0.00187 ± 9e-05 M, kcat/Km(p-Nitrophenyl octanoate) 1310 ± 130 M^-1 s^-1, kcat 2.45 ± 0.12 s^-1, Vmax 7.883e-05 ± 3.833e-06 mol s^-1 g^-1